Reaction catalysed:
- (R)-canadine + 2 NADP(+) = berberine + 2 NADPH + H(+)
Rhea reactions: (R)-canadine + 2 NADP(+) = berberine + 2 NADPH + H(+) (RHEA:21268)

This is EC 1.5.1.31, berberine reductase.
Other names: (R)-canadine synthase
Class: Oxidoreductases (EC 1.-.-.-) > Acting on the CH-NH group of donors (EC 1.5.-.-) > With NAD(+) or NADP(+) as acceptor (EC 1.5.1.-)
Comments:
- Involved in alkaloid biosynthesis in Corydalis cava to give (R)-canadine with the opposite configuration to the precursor of berberine (see EC 1.3.3.8).
- Also acts on 7,8-dihydroberberine.
